Pathway figure: Enriched pathway of Integrin (A) and migration (B)
Paper: Large scale systematic proteomic quantification from non-metastatic to metastatic colorectal cancer. Xuefei Yin, et al. Sci Rep. 2015;5:12120. PMC4648419, F5
Automatic matches of the figure's words to Homo sapiens gene names (unchecked): EMILIN1, TLN1, ITGA1, ITGA7, CALR, ITGA5, MYLK, IGHM, VCL, FLNB, VIM, MYL6, TGM2, GSN, MYH9, MYH11, FLNA, ACTN1, YWHAE, HSP90B1, PDIA3, ACTN4, PAH, PLEC, EZR, MYL9, HSPA5, G6PD, CANX, YWHAZ, PDIA4, APOE, GSTP1, PARP1, MVP

Caption: The enriched pathway of Integrin (A) and migration (B).
